RIG-I signaling pathway and inhibition by influenza A viruses (Figure adapted from )
Evasion of Influenza A Viruses from Innate and Adaptive Immune Responses. Carolien E. van de Sandt, et al. Viruses. 2012 Sep;4(9):1438-1476. PMC3499814, F2

The RIG-I signaling pathway and inhibition by influenza A viruses (Figure adapted from []). By-products of viral replication are 5'-triphosphates ssRNA and dsRNA which can bind to the RIG-1 receptor, leading to conformational changes, causing exposure of the CARDS which are ubiqutinated by TRIM25. Subsequently, RIG-1 associates with MAVS and thereby starts a signaling cascade leading to activation of transcription factors IRF3, NF-κB and ATF-2/JunC, resulting in the transcription of IFN-β mRNA. Indicated in red are sites at which the influenza A virus interferes with this pathway, as explained in the text.

Possible Homo sapiens genes, matched automatically to the figure's text: TRIM25, MAVS, TRAF6, TBK1, TANK, TRAF3, ATF2, IRF3
